Data on one enzyme class from the literature (BRENDA)
Reaction: L-leucine + 2-oxoglutarate = 4-methyl-2-oxopentanoate + L-glutamate
Natural substrates and products in Glycine max: L-leucine + 2-oxoglutarate -> 4-methyl-2-oxopentanoate + L-glutamate [Pathre 1987]
Substrates and products in Glycine max: L-leucine + 2-oxoglutarate <=> 4-methyl-2-oxopentanoate + L-glutamate [Pathre 1987]; L-leucine + 4-methyl-2-oxopentanoate -> 4-methyl-2-oxopentanoate + L-leucine [Pathre 1987]
Inhibitors (-) in Glycine max: adipic acid [Pathre 1987]; Fumaric acid [Pathre 1987]; Glutaric acid [Pathre 1987]; hydroxylamine (inhibits the aldehyde form of the enzyme while the amino form is found to be inert) [Pathre 1987]; Maleate [Pathre 1987]; Maleic acid [Pathre 1987]; phenylhydrazine [Pathre 1987]; potassium cyanide [Pathre 1987]; Sodium bisulfite [Pathre 1987]; succinic acid [Pathre 1987]; Thiosemicarbazide [Pathre 1987]
KM in Glycine max: 1.67 mM for L-leucine (isozyme LAT II, pH 9, 37°C) [Pathre 1987]; 2.3 mM for 2-oxoglutarate (isozyme LAT II, pH 9, 37°C) [Pathre 1987]; 2.5 mM for L-leucine (isozyme LAT I, pH 9, 37°C) [Pathre 1987]; 3.3 mM for 2-oxoglutarate (isozyme LAT I, pH 9, 37°C) [Pathre 1987]
Specific activity in Glycine max: 7.4 µmol/min/mg (isoenzyme LAT I) [Pathre 1987]; 8.7 µmol/min/mg (isoenzyme LAT II) [Pathre 1987]
Source tissue in Glycine max: seedling [Pathre 1987]
Molecular weight in Glycine max: 68000 Da (gel filtration, isoenzyme LAT I) [Pathre 1987]; 93300 Da (gel filtration, isoenzyme LAT II) [Pathre 1987]
pH optimum in Glycine max: 8.9 [Pathre 1987]
Storage in Glycine max: 4°C, concentrated enzyme, activity is stable for 2 months [Pathre 1987]
Purification in Glycine max: partially, 2 isoenzymes, LAT I and LAT II [Pathre 1987]
Natural substrates and products in Rattus norvegicus: L-leucine + 2-oxoglutarate -> 4-methyl-2-oxopentanoate + L-glutamate (leucine metabolism and hence of cholesterogenesis and ketogenesis, not present in fetal rat liver, but after birth activity appears and increases rapidly) [Aki 1968]; L-leucine + 2-oxoglutarate -> 4-methyl-2-oxopentanoate + L-glutamate [Ikeda 1976]; L-methionine + 2-oxoglutarate -> 4-methylsulfanyl-2-oxobutanoate + L-glutamate [Ikeda 1976]
Substrates and products in Rattus norvegicus: L-leucine + 2-oxoglutarate <=> 4-methyl-2-oxopentanoate + L-glutamate [Aki 1968, Korpela 1988, Ikeda 1976]; L-leucine + oxaloacetate -> 4-methyl-2-oxopentanoate + L-aspartate [Aki 1968]; specific for leucine, isoleucine or valine, no other amino acid would serve as an amino donor, pyruvate is no amino acid acceptor [Aki 1968]; L-methionine + 2-oxoglutarate <=> 4-methylsulfanyl-2-oxobutanoate + L-glutamate (mitochondrial isoenzyme) [Korpela 1988]; L-methionine + 2-oxoglutarate <=> 4-methylsulfanyl-2-oxobutanoate + L-glutamate [Ikeda 1976]
Cofactors in Rattus norvegicus: pyridoxal 5'-phosphate (Km 0.004 mM) [Aki 1968]
Inhibitors (-) in Rattus norvegicus: 2-mercaptoethanol (slight inhibition) [Aki 1968]; p-chloromercuribenzoate (1.0 mM, complete inhibition) [Aki 1968]
KM in Rattus norvegicus: 0.065 mM for 2-oxoglutarate (pH 8.2, 37°C) [Aki 1968]; 25 mM for leucine (pH 8.2, 37°C) [Aki 1968]
Specific activity in Rattus norvegicus: 1.033 µmol/min/mg [Aki 1968]
Localisation in Rattus norvegicus: cytoplasm (predominantly found in mitochondrion) [Aki 1968]; microsome [Aki 1968]; mitochondrion [Aki 1968, Korpela 1988, Ikeda 1976]; nucleus [Aki 1968]
Source tissue in Rattus norvegicus: liver [Aki 1968, Korpela 1988, Ikeda 1976]
Molecular weight in Rattus norvegicus: 65000 Da (gel filtration) [Ikeda 1976]
pH optimum in Rattus norvegicus: 8.7 [Aki 1968, Ikeda 1976]
Thermal stability in Rattus norvegicus: 45 °C (quite stable on heating for 1 h) [Ikeda 1976]
Purification in Rattus norvegicus: partially [Ikeda 1976]
Source tissue in Amaranthus dubius: leaf [Singh 1991]
pH optimum in Amaranthus dubius: 8.7 [Singh 1991]
Organic solvents in Amaranthus dubius: guanidine hydrochloride (shows sensitivity towards) [Singh 1991]; urea (shows sensitivity towards) [Singh 1991]
Purification in Amaranthus dubius: partially, 2 isoenzymes, LAT I and LAT II [Singh 1991]

Enzyme: EC 2.6.1.6: leucine transaminase.
Class: Transferases > Transferring nitrogenous groups > Transaminases
Synonyms: L-leucine aminotransferase, leucine 2-oxoglutarate transaminase, leucine aminotransferase, leucine-alpha-ketoglutarate transaminase
BRENDA pathways: alanine metabolism; leucine metabolism; valine metabolism
KEGG pathways: Biosynthesis of secondary metabolites; Cysteine and methionine metabolism; Glucosinolate biosynthesis; Pantothenate and CoA biosynthesis; Valine, leucine and isoleucine biosynthesis; Valine, leucine and isoleucine degradation
MetaCyc pathways: L-alanine biosynthesis I; L-leucine biosynthesis; L-leucine degradation I; L-leucine degradation III; L-leucine degradation IV (reductive Stickland reaction); L-leucine degradation V (oxidative Stickland reaction); L-valine biosynthesis; L-valine degradation I; L-valine degradation II; L-valine degradation III (oxidative Stickland reaction); even iso-branched-chain fatty acid biosynthesis; odd iso-branched-chain fatty acid biosynthesis
Protein in Glycine max: soybean, var. Kali tur [Pathre 1987]
Protein in Rattus norvegicus: studied in [Aki 1968, Korpela 1988]; rat, strain Wistar [Ikeda 1976]
Protein in Amaranthus dubius: studied in [Singh 1991]

References:
[Aki 1968] Aki, K.; Ogawa, K.; Ichihara, A. Transaminases of branched chain amino acids. IV. Purification and properties of two enzymes from rat liver (1968), Biochim. Biophys. Acta, 159, 276-284.
[Korpela 1988] Korpela, T.K. Purification of branched-chain-amino-acid aminotransferase from pig heart (1988), Methods Enzymol., 166, 269-274.
[Ikeda 1976] Ikeda, T.; Konishi, Y.; Ichihara, A. Transaminase of branched chain amino acids. XI. Leucine (methionine) transaminase of rat liver mitochondria (1976), Biochim. Biophys. Acta, 445, 622-631.
[Pathre 1987] Pathre, U.; Singh, A.K.; Viswanathan, P.N.; Sane, P.V. Purification and properties of leucine aminotransferase from soybean seedlings (1987), Phytochemistry, 26, 2913-2917.
[Singh 1991] Singh, A.K.; Pathre, U.; Sane, P.V. Purification and characterization of leucine aminotransferase from green leaves of Amaranthus dubius (1991), Biochem. Physiol. Pflanz., 187, 337-345.